SPRTN (SprT-like N-terminal domain)
Homo sapiens, PhosphoSitePlus regulatory sites

Protein type: DNA repair, damage
UniProt: Q9H040

Modified sites with a known effect (1):
- K230 acetylation: KGKAKLGkEPVLAAE | function: intracellular localization | note: recruitment to chromatin, DNA-protein crosslinks (DPCs) repair | PMID 32649882
